CDK8 (cyclin-dependent kinase 8)
Signalling relations curated in SPIKE. Organism: Homo sapiens.

- Member of: CDKs (family)
- Interacts with: ESR2 [PMID 11867769]; MED10 (Y2H) [PMID 17145710]; MED19 (Y2H) [PMID 17145710]; MED26 (Y2H) [PMID 17145710]; MED9 (Y2H) [PMID 17145710]; MED29 (Y2H) [PMID 17145710]; CDK19 (Y2H) [PMID 17145710]